Curated chemical-gene interactions, Comparative Toxicogenomics Database (part 1 of 2)
Organism: Rattus norvegicus

The compound results in increased expression of mRNA:
- A2m, Anxa5, Bmp1, Cd24, Cd44, Clu, Cp, Ctss, Fn1, Glul, Havcr1, Hmox1, Lcn2, Mgp, Mt1a, Spp1, Timp1, Tmsb10, Vim (PMID 18289764)
- Apaf1, Becn1, Casp3, Casp9, Mapk14, Mapk15, Mapk8, Tp53 (PMID 39059777)

The compound results in decreased expression of mRNA:
- Aldh1a1, Calb1, Cat, Ccn1, Ccng1, Egf, G6pc1, Gadd45a, Klk1b3, Oat (PMID 18289764)
- Abcb1a, Abcc2, Slc22a2, Slc22a6, Slc22a8 (PMID 29964132)
- Hmox1, Nfe2l2, Nqo1 (PMID 39059777)

The compound results in decreased expression of protein:
- Abcb1a, Abcc2, Bcl2, Slc22a2, Slc22a6, Slc22a8 (PMID 29964132)
- Slc47a1 (PMID 39041788)

The compound results in increased expression of protein:
- Bax (PMID 29964132)
- Parp1 (PMID 19833176)
- Slc22a2 (PMID 39041788)

The compound affects the expression of mRNA:
- Igfbp1, Igkc, Jun (PMID 18289764)

The compound affects the activity of protein:
- Ache, Bche (PMID 31454121)

The compound results in decreased activity of protein:
- Cat (PMID 39059777)
- Pon1 (PMID 31454121)

The compound results in increased cleavage of protein:
- Casp3 (PMID 29964132)

Interactions in context:
- JBP 485 inhibits the reaction [the compound results in decreased expression of ABCB1A mRNA] (PMID 29964132)
- JBP 485 inhibits the reaction [the compound results in decreased expression of ABCB1A protein] (PMID 29964132)
- JBP 485 inhibits the reaction [the compound results in decreased expression of ABCC2 mRNA] (PMID 29964132)
- JBP 485 inhibits the reaction [the compound results in decreased expression of ABCC2 protein] (PMID 29964132)
- [Ampicillin co-treated with Neomycin co-treated with Gentamicins co-treated with Metronidazole co-treated with the compound] results in increased expression of ACAT2 protein (PMID 30545405)
- [Ampicillin co-treated with Neomycin co-treated with Gentamicins co-treated with Metronidazole co-treated with the compound] results in increased expression of ACAT2L1 protein (PMID 30545405)
- [Ampicillin co-treated with Neomycin co-treated with Gentamicins co-treated with Metronidazole co-treated with the compound] results in increased expression of ACE2 protein (PMID 30545405)
- zingerone affects the reaction [the compound affects the activity of ACHE protein] (PMID 31454121)
- [Ampicillin co-treated with Neomycin co-treated with Gentamicins co-treated with Metronidazole co-treated with the compound] results in increased expression of AHSG protein (PMID 30545405)
- [Ampicillin co-treated with Neomycin co-treated with Gentamicins co-treated with Metronidazole co-treated with the compound] results in increased expression of ALDOA protein (PMID 30545405)
- [Ampicillin co-treated with Neomycin co-treated with Gentamicins co-treated with Metronidazole co-treated with the compound] results in increased expression of ALDOB protein (PMID 30545405)
- [Ampicillin co-treated with Neomycin co-treated with Gentamicins co-treated with Metronidazole co-treated with the compound] results in decreased expression of AMY2A3 protein (PMID 30545405)
- sinapinic acid inhibits the reaction [the compound results in increased expression of APAF1 mRNA] (PMID 39059777)
- [Ampicillin co-treated with Neomycin co-treated with Gentamicins co-treated with Metronidazole co-treated with the compound] results in decreased expression of ARG2 protein (PMID 30545405)
- [Ampicillin co-treated with Neomycin co-treated with Gentamicins co-treated with Metronidazole co-treated with the compound] results in increased expression of ARPC3 protein (PMID 30545405)
- [Ampicillin co-treated with Neomycin co-treated with Gentamicins co-treated with Metronidazole co-treated with the compound] results in decreased expression of ASAH1 protein (PMID 30545405)
- [Ampicillin co-treated with Neomycin co-treated with Gentamicins co-treated with Metronidazole co-treated with the compound] results in increased expression of ATP1A1 protein (PMID 30545405)
- [Ampicillin co-treated with Neomycin co-treated with Gentamicins co-treated with Metronidazole co-treated with the compound] results in increased expression of ATP2A3 protein (PMID 30545405)
- [Ampicillin co-treated with Neomycin co-treated with Gentamicins co-treated with Metronidazole co-treated with the compound] results in increased expression of ATP5MF protein (PMID 30545405)
- [Ampicillin co-treated with Neomycin co-treated with Gentamicins co-treated with Metronidazole co-treated with the compound] results in increased expression of ATP5PD protein (PMID 30545405)
- [Ampicillin co-treated with Neomycin co-treated with Gentamicins co-treated with Metronidazole co-treated with the compound] results in increased expression of ATP5PF protein (PMID 30545405)
- [Ampicillin co-treated with Neomycin co-treated with Gentamicins co-treated with Metronidazole co-treated with the compound] results in increased expression of B3GALT5 protein (PMID 30545405)
- JBP 485 inhibits the reaction [the compound results in increased expression of BAX protein] (PMID 29964132)
- sinapinic acid inhibits the reaction [the compound results in increased expression of BAX protein] (PMID 39059777)
- zingerone affects the reaction [the compound affects the activity of BCHE protein] (PMID 31454121)
- JBP 485 inhibits the reaction [the compound results in decreased expression of BCL2 protein] (PMID 29964132)
- sinapinic acid inhibits the reaction [the compound results in decreased expression of BCL2 protein] (PMID 39059777)
- sinapinic acid inhibits the reaction [the compound results in increased expression of BECN1 mRNA] (PMID 39059777)
- JBP 485 inhibits the reaction [the compound results in increased cleavage of CASP3 protein] (PMID 29964132)
- sinapinic acid inhibits the reaction [the compound results in increased expression of CASP3 mRNA] (PMID 39059777)
- sinapinic acid inhibits the reaction [the compound results in increased expression of CASP9 mRNA] (PMID 39059777)
- sinapinic acid inhibits the reaction [the compound results in decreased activity of CAT protein] (PMID 39059777)
- [Ampicillin co-treated with Neomycin co-treated with Gentamicins co-treated with Metronidazole co-treated with the compound] results in increased expression of CLCA4 protein (PMID 30545405)
- [Ampicillin co-treated with Neomycin co-treated with Gentamicins co-treated with Metronidazole co-treated with the compound] results in increased expression of CLDN7 protein (PMID 30545405)
- [Ampicillin co-treated with Neomycin co-treated with Gentamicins co-treated with Metronidazole co-treated with the compound] results in decreased expression of CMBL protein (PMID 30545405)
- [Ampicillin co-treated with Neomycin co-treated with Gentamicins co-treated with Metronidazole co-treated with the compound] results in increased expression of CNDP2 protein (PMID 30545405)
- [Ampicillin co-treated with Neomycin co-treated with Gentamicins co-treated with Metronidazole co-treated with the compound] results in increased expression of COX5A protein (PMID 30545405)
- [Ampicillin co-treated with Neomycin co-treated with Gentamicins co-treated with Metronidazole co-treated with the compound] results in increased expression of COX6B1 protein (PMID 30545405)
- [Ampicillin co-treated with Neomycin co-treated with Gentamicins co-treated with Metronidazole co-treated with the compound] results in increased expression of COX6C2 protein (PMID 30545405)
- [Ampicillin co-treated with Neomycin co-treated with Gentamicins co-treated with Metronidazole co-treated with the compound] results in increased expression of COX7A2 protein (PMID 30545405)
- [Ampicillin co-treated with Neomycin co-treated with Gentamicins co-treated with Metronidazole co-treated with the compound] results in decreased expression of CTSA protein (PMID 30545405)
- [Ampicillin co-treated with Neomycin co-treated with Gentamicins co-treated with Metronidazole co-treated with the compound] results in decreased expression of CYP1A2 mRNA (PMID 30545405)
- [Ampicillin co-treated with Neomycin co-treated with Gentamicins co-treated with Metronidazole co-treated with the compound] results in decreased expression of CYP2C11 mRNA (PMID 30545405)
- [Ampicillin co-treated with Neomycin co-treated with Gentamicins co-treated with Metronidazole co-treated with the compound] results in decreased expression of CYP2D2 mRNA (PMID 30545405)
- [Ampicillin co-treated with Neomycin co-treated with Gentamicins co-treated with Metronidazole co-treated with the compound] results in decreased expression of CYP2E1 mRNA (PMID 30545405)
- [Ampicillin co-treated with Neomycin co-treated with Gentamicins co-treated with Metronidazole co-treated with the compound] results in decreased expression of CYP3A2 mRNA (PMID 30545405)
- [Ampicillin co-treated with Neomycin co-treated with Gentamicins co-treated with Metronidazole co-treated with the compound] results in increased expression of EPCAM protein (PMID 30545405)
- [Ampicillin co-treated with Neomycin co-treated with Gentamicins co-treated with Metronidazole co-treated with the compound] results in increased expression of ETFA protein (PMID 30545405)
- [Ampicillin co-treated with Neomycin co-treated with Gentamicins co-treated with Metronidazole co-treated with the compound] results in increased expression of EZR protein (PMID 30545405)
- [Ampicillin co-treated with Neomycin co-treated with Gentamicins co-treated with Metronidazole co-treated with the compound] results in increased expression of GFPT2 protein (PMID 30545405)
- [Ampicillin co-treated with Neomycin co-treated with Gentamicins co-treated with Metronidazole co-treated with the compound] results in increased expression of GIPC2 protein (PMID 30545405)
- [Ampicillin co-treated with Neomycin co-treated with Gentamicins co-treated with Metronidazole co-treated with the compound] results in increased expression of GNG12 protein (PMID 30545405)
- [Ampicillin co-treated with Neomycin co-treated with Gentamicins co-treated with Metronidazole co-treated with the compound] results in decreased expression of GPX1 protein (PMID 30545405)
- [Ampicillin co-treated with Neomycin co-treated with Gentamicins co-treated with Metronidazole co-treated with the compound] results in decreased expression of GSTA3 mRNA (PMID 30545405)
- [Ampicillin co-treated with Neomycin co-treated with Gentamicins co-treated with Metronidazole co-treated with the compound] results in decreased expression of GSTM2 mRNA (PMID 30545405)
- JBP 485 inhibits the reaction [the compound results in increased expression of HAVCR1 mRNA] (PMID 29964132)
- [Ampicillin co-treated with Neomycin co-treated with Gentamicins co-treated with Metronidazole co-treated with the compound] results in decreased expression of HEXB protein (PMID 30545405)
- sinapinic acid inhibits the reaction [the compound results in decreased expression of HMOX1 mRNA] (PMID 39059777)
- [Ampicillin co-treated with Neomycin co-treated with Gentamicins co-treated with Metronidazole co-treated with the compound] results in increased expression of HNRNPH2 protein (PMID 30545405)
- [Ampicillin co-treated with Neomycin co-treated with Gentamicins co-treated with Metronidazole co-treated with the compound] results in increased expression of HP protein (PMID 30545405)
- [Ampicillin co-treated with Neomycin co-treated with Gentamicins co-treated with Metronidazole co-treated with the compound] results in increased expression of IGHM protein (PMID 30545405)
- [Ampicillin co-treated with Neomycin co-treated with Gentamicins co-treated with Metronidazole co-treated with the compound] results in increased expression of KRT16 protein (PMID 30545405)
- [Ampicillin co-treated with Neomycin co-treated with Gentamicins co-treated with Metronidazole co-treated with the compound] results in increased expression of LYZ2 protein (PMID 30545405)
- [Ampicillin co-treated with Neomycin co-treated with Gentamicins co-treated with Metronidazole co-treated with the compound] results in increased expression of MAP1 protein (PMID 30545405)
- sinapinic acid inhibits the reaction [the compound results in increased expression of MAPK14 mRNA] (PMID 39059777)
- sinapinic acid inhibits the reaction [the compound results in increased expression of MAPK15 mRNA] (PMID 39059777)
- [Ampicillin co-treated with Neomycin co-treated with Gentamicins co-treated with Metronidazole co-treated with the compound] results in increased expression of MAPK3 protein (PMID 30545405)
- sinapinic acid inhibits the reaction [the compound results in increased expression of MAPK8 mRNA] (PMID 39059777)
- [Ampicillin co-treated with Neomycin co-treated with Gentamicins co-treated with Metronidazole co-treated with the compound] results in increased expression of MYH14 protein (PMID 30545405)
- [Ampicillin co-treated with Neomycin co-treated with Gentamicins co-treated with Metronidazole co-treated with the compound] results in increased expression of NDUFA13 protein (PMID 30545405)
- [Ampicillin co-treated with Neomycin co-treated with Gentamicins co-treated with Metronidazole co-treated with the compound] results in increased expression of NDUFAB1 protein (PMID 30545405)
- sinapinic acid inhibits the reaction [the compound results in decreased expression of NFE2L2 mRNA] (PMID 39059777)
- [Ampicillin co-treated with Neomycin co-treated with Gentamicins co-treated with Metronidazole co-treated with the compound] results in decreased expression of NPC2 protein (PMID 30545405)
- sinapinic acid inhibits the reaction [the compound results in decreased expression of NQO1 mRNA] (PMID 39059777)
- 1,5-dihydroxyisoquinoline inhibits the reaction [the compound results in increased expression of PARP1 protein] (PMID 19833176)
- [Ampicillin co-treated with Neomycin co-treated with Gentamicins co-treated with Metronidazole co-treated with the compound] results in decreased expression of PDXK protein (PMID 30545405)
- [Ampicillin co-treated with Neomycin co-treated with Gentamicins co-treated with Metronidazole co-treated with the compound] results in increased expression of PFN1 protein (PMID 30545405)
- [Ampicillin co-treated with Neomycin co-treated with Gentamicins co-treated with Metronidazole co-treated with the compound] results in increased expression of PGAM1 protein (PMID 30545405)
- [Ampicillin co-treated with Neomycin co-treated with Gentamicins co-treated with Metronidazole co-treated with the compound] results in increased expression of PMM2 protein (PMID 30545405)
- zingerone affects the reaction [the compound results in decreased activity of PON1 protein] (PMID 31454121)
- [Ampicillin co-treated with Neomycin co-treated with Gentamicins co-treated with Metronidazole co-treated with the compound] results in increased expression of PPP1CA protein (PMID 30545405)
- [Ampicillin co-treated with Neomycin co-treated with Gentamicins co-treated with Metronidazole co-treated with the compound] results in increased expression of PPP1CB protein (PMID 30545405)
- [Ampicillin co-treated with Neomycin co-treated with Gentamicins co-treated with Metronidazole co-treated with the compound] results in increased expression of PPP1CC protein (PMID 30545405)
- [Ampicillin co-treated with Neomycin co-treated with Gentamicins co-treated with Metronidazole co-treated with the compound] results in decreased expression of PSMA3 protein (PMID 30545405)

Compound: Vancomycin (MeSH D014640)
